A compound

## Reactions
this compound <=> 10-Deacetyl-1-deoxybaccatin III (R06318)
5,20-Epoxy-9alpha-hydroxytaxa-11-en-4alpha-yl acetate + 2-Oxoglutarate + Oxygen <=> this compound + Succinate + CO2 + H2O (R13551, EC 1.14.20.16)

## Pathways
Diterpenoid biosynthesis (map00904)
Metabolic pathways (map01100)
Biosynthesis of secondary metabolites (map01110)

Name of this compound: 5,20-Epoxy-9-oxotaxa-11-en-4alpha-yl acetate
KEGG compound C23071
